Organism: Drosophila pseudoobscura pseudoobscura (Fruit fly)

Member: Deoxyhypusine hydroxylase, gene nero, UniProt Q297S2, EC 1.14.99.29
  [eIF5A protein]-deoxyhypusine + AH2 + O2 = [eIF5A protein]-hypusine + A + H2O [RHEA:14101]
  Cofactors: Fe(2+)
  Location: Endoplasmic reticulum membrane; Peripheral membrane protein; Cytoplasmic side
  Evidence for the pathway: by sequence model

Pathway: eIF5A hypusination (protein modification) in Drosophila pseudoobscura pseudoobscura (Fruit fly).
